MetaCyc pathway class: Bile Acid Degradation

ModelSEED biochemistry holds 29 reactions in this class.

Broader classes: Steroid Degradation; Fatty Acid and Lipid Degradation; Carboxylate Degradation; Degradation/Utilization/Assimilation

Pathways whose reactions all fall in this class (2):
- bile acids degradation (23 reactions)
- glycocholate metabolism (bacteria) (7 reactions)